Ortholog: probable pyridine nucleotide-disulfide oxidoreductase
KEGG ortholog K21739
Symbol: rclA

## Functional classification
* KEGG Orthology (KO) > Not Included in Pathway or Brite > Unclassified: metabolism > Energy metabolism

## Genes in model organisms
* Escherichia coli K-12 MG1655: rclA

## Cross-references
* COG: COG1249

## References
* Parker BW et al. The RclR protein is a reactive chlorine-specific transcription factor in Escherichia coli. J Biol Chem 288:32574-84 (2013) doi:10.1074/jbc.M113.503516
